Ortholog: geranylfarnesylglycerol-phosphate geranylfarnesyltransferase
KEGG ortholog K25921
EC: 2.5.1.156

## Functional classification
  KEGG Orthology (KO) > Not Included in Pathway or Brite > Unclassified: metabolism > Enzymes with EC numbers
  Enzymes > 2. Transferases > 2.5  Transferring alkyl or aryl groups, other than methyl groups > 2.5.1  Transferring alkyl or aryl groups, other than methyl groups (only sub-subclass identified to date) > 2.5.1.156  geranylfarnesylglycerol-phosphate geranylfarnesyltransferase

## Cross-references
  COG: COG0382

## References
  Yoshida R et al. Biosynthetic machinery for C25,C25-diether archaeal lipids from the hyperthermophilic archaeon Aeropyrum pernix. Biochem Biophys Res Commun 497:87-92 (2018) doi:10.1016/j.bbrc.2018.02.028
